Target: C4B+2
Organism: Homo sapiens
Identifier: P0C0L5
Protein name: Complement C4-B

Regulation collected from pathway and interaction resources:
MASP1 (Mannan-binding lectin serine protease 1) activates C4B+2 [HPRD, SIGNOR, Wang; PMID 10946292, 9087411]
MASP2 (Mannan-binding lectin serine protease 2) activates C4B+2 [InnateDB, SIGNOR, Wang; PMID 11527969, 17204478]
C1QA+C1QB+C1QC+C1R+C1S complex activates C4B+2 [SIGNOR; PMID 9087411]
C1S (Complement C1s subcomponent) activates C4B+2 [InnateDB, Wang; PMID 9422791]
C4BPA (C4b-binding protein alpha chain) inhibits C4B+2 [HPRD, Wang; PMID 10383431]
CSMD1 (CUB and sushi domain-containing protein 1) inhibits C4B+2 [SIGNOR; PMID 28345259]
Signalling regulators without a cited paper, each activates C4B+2: C1QA [KEGG, Wang]; C1QB, C1QC, C1R [Wang]
Signalling regulators without a cited paper, each inhibits C4B+2: C4BPB [Wang]
SP1 (Transcription factor Sp1) induces transcription of C4B+2 [ExTRI, NTNU.Curated, TRRUST, DoRothEA confidence D; PMID 24056275, 9574539]
Cleavage at Arg679 by MASP1 [SIGNOR; PMID 9087411]; MASP2 [SIGNOR; PMID 17204478]; C1R [SIGNOR; PMID 9087411]; C1QC [SIGNOR; PMID 9087411]; C1QA [SIGNOR; PMID 9087411]; C1QB [SIGNOR; PMID 9087411]; C1S [SIGNOR; PMID 9087411]
Cleavage at Arg756 by MASP1 [SIGNOR; PMID 9087411]; MASP2 [SIGNOR; PMID 17204478]; C1R [SIGNOR; PMID 9087411]; C1QC [SIGNOR; PMID 9087411]; C1QA [SIGNOR; PMID 9087411]; C1QB [SIGNOR; PMID 9087411]; C1S [SIGNOR; PMID 9087411]
Cleavage at Gly1446 by MASP1 [SIGNOR; PMID 9087411]; MASP2 [SIGNOR; PMID 17204478]; C1R [SIGNOR; PMID 9087411]; C1QC [SIGNOR; PMID 9087411]; C1QA [SIGNOR; PMID 9087411]; C1QB [SIGNOR; PMID 9087411]; C1S [SIGNOR; PMID 9087411]
Binding partners, no direction known: C2 [BioGRID, HINT, HPRD, InnateDB, Wang; PMID 10946278, 11341920]; C4A [HINT, Wang; PMID 22071314, 22811680, 32769120, 34290717]

Intercellular roles and location: extracellular, intracellular, ligand, secreted